MNXR131334: maltose-6'-phosphate glucosidase

Reaction: beta-D-glucose 6-phosphate + 2,4-dinitrophenol = 2,4-Dinitrophenyl 6-phospho-beta-D-glucoside + H2O
Not balanced or not checked.
EC numbers: 3.2.1.122 (maltose-6'-phosphate glucosidase)

The same reaction in each source database:
- SABIO-RK 12445: H2O + 2,4-Dinitrophenyl 6-phospho-beta-D-glucoside = beta-D-Glucose 6-phosphate + 2,4-Dinitrophenol
